Pathway: L-valine biosynthesis
Organism: Clostridium botulinum (strain Eklund 17B / Type B)

Class: Amino-acid biosynthesis

Sub-pathway: L-valine from pyruvate
Step 2 of 4: Ketol-acid reductoisomerase (NADP(+)), gene ilvC (CLL_A0327), UniProt B2TIR4, EC 1.1.1.86
  (2R)-2,3-dihydroxy-3-methylbutanoate + NADP(+) = (2S)-2-acetolactate + NADPH + H(+) [RHEA:22068]
  (2R,3R)-2,3-dihydroxy-3-methylpentanoate + NADP(+) = (S)-2-ethyl-2-hydroxy-3-oxobutanoate + NADPH + H(+) [RHEA:13493]
  Cofactors: Mg(2+)
  Evidence for the pathway: by sequence model
Step 3 of 4: Dihydroxy-acid dehydratase, gene ilvD (CLL_A0325), UniProt B2TIR2, EC 4.2.1.9
  (2R)-2,3-dihydroxy-3-methylbutanoate => 3-methyl-2-oxobutanoate + H2O [RHEA:24809]
  (2R,3R)-2,3-dihydroxy-3-methylpentanoate => (S)-3-methyl-2-oxopentanoate + H2O [RHEA:27694]
  Cofactors: [2Fe-2S] cluster, Mg(2+)
  Evidence for the pathway: by sequence model
